In Vitro Anti-Cancer Activities and Mechanisms of Action of 9-Methoxycanthin-6-one from Eurycoma longifolia in Selected Cancer Cell Lines
The In Vitro Anti-Cancer Activities and Mechanisms of Action of 9-Methoxycanthin-6-one from Eurycoma longifolia in Selected Cancer Cell Lines. Nurhanan Murni Yunos, et al. Molecules. 2022 Feb;27(3):585. PMC8838174, F5

Diagram shows protein–protein interactions in apoptosis signaling pathway and the involvement of five of the differentially expressed proteins from A2780 ovarian cancer cells treated with 9-methoxycanthine-6-one. Proteins that were labelled in green were proteins that were suppressed by 9-methoxycanthine-6-one.

Text mining of the figure suggests these Homo sapiens genes: BIRC6, BID, MCL1, FAS, ANXA2, HTRA2, TNF, BAX, GAS2, CAD, ROCK1, LGALS3, DIABLO, CYCS, APAF1, ENDOG, BAD, HNRNPA1, GAPDH
